MNXR172336: meprin A

Reaction: Leu-Arg-Pro-Gly (MNXM1099791) + Glu-His-Trp (MNXM1099792) + Tyr-Gly (MNXM1371131) + L-serine (MNXM737787) = luteinizing hormone releasing hormone (MNXM1099793) + H2O (WATER)
Not balanced or not checked.
EC numbers: 3.4.24.18 (meprin A)

The same reaction in each source database:
- SABIO-RK 14477: H2O + luteinizing hormone releasing hormone = L-Serine + Tyr-Gly + Leu-Arg-Pro-Gly + Glu-His-Trp
